The experimental findings in the studies
Transmembrane stem cell factor protein therapeutics enhance revascularization in ischemia without mast cell activation. Eri Takematsu, et al. Nat Commun. 2022;13:2497. PMC9076913, F6

Mast cells use primarily a clathrin-mediated pathway to internalize SCF, leading to mast cell activation and anaphylaxis. In contrast, mast cells use predominantly clathrin and caveolin-mediated pathway to uptake tmSCF-based treatments and these treatments do not cause mast cell activation. Endothelial cells use both of clathrin- and caveolin-mediated pathway to uptake SCF, inducing angiogenesis in endothelial cells. Endothelial cells use both of clathrin- and caveolin-mediated pathway to internalize tmSCFPLs with medium uptake speed, triggering tube formation of endothelial cells and therapeutic angiogenesis. However, tmSCFNDs are internalized through clathrin/caveolin-mediated pathways with slow kinetics and do not induce an angiogenic response from mature endothelial cells. Endothelial progenitor cells (EPCs) use clathrin-mediated pathway to uptake SCF, triggering colony formation of EPCs and bone marrow cell mobilization. For tmSCF-based treatments, EPCs use a caveolin-mediated pathway for internalization leading to colony formation and angiogenesis. Treatment with tmSCFNDs further induced the mobilization of CD34−CD133+ EPCs to the peripheral blood.
